A KEGG ortholog group

## Diseases
  Baralle-Macken syndrome (H02708)

## Functional classification
  KEGG Orthology (KO) > Brite Hierarchies > Protein families: genetic information processing > Membrane trafficking
  KEGG Orthology (KO) > Brite Hierarchies > Protein families: signaling and cellular processes > Exosome
  Membrane trafficking > Endoplasmic reticulum (ER) - Golgi transport > Retrieval pathways > Coat protein complex I (COP-I)
  Exosome > Exosomal proteins > Exosomal proteins of colorectal cancer cells

This ortholog is coatomer subunit beta.
KEGG ortholog K17301
Symbol: COPB1, SEC26

## Genes in model organisms
  Homo sapiens (human): COPB1
  Mus musculus (house mouse): Copb1
  Drosophila melanogaster (fruit fly): betaCOP
  Caenorhabditis elegans (nematode): copb-1
  Saccharomyces cerevisiae (budding yeast): SEC26
  Arabidopsis thaliana (thale cress): AT4G31480, AT4G31490
  Rattus norvegicus (rat): Copb1
  Danio rerio (zebrafish): copb1
  Schizosaccharomyces pombe (fission yeast): sec26
  Oryza sativa japonica (Japanese rice): 4326915, OsJ_33144

## Cross-references
  COG: COG5096

## References
  Razi M et al. Early endosomes and endosomal coatomer are required for autophagy. J Cell Biol 185:305-21 (2009) doi:10.1083/jcb.200810098
